Reaction class: C1y-C6a:O2x+*-*+O6a:C1y+O1a-C1c+O6a; O2x-O1a:C1y-*:C1y-C1c
KEGG reaction class RC00194 (atom-type changes at the reaction centre, the different atoms and the matched atoms)

Substrate-product pairs:
* D-Ribose / D-Ribonate
* D-Galactose / D-Galactonate
* N-Acetyl-D-glucosamine / N-Acetyl-D-glucosaminate
* D-Glucuronate / D-Glucarate
* D-Glucosamine / 2-Amino-2-deoxy-D-gluconate
* D-Galacturonate / D-Galactarate
* N-Acetyl-D-galactosamine / N-acetyl-D-galactosaminate
* N-Acetyl-D-glucosaminate / N-Acetyl-alpha-D-glucosamine

Reactions:
* D-Ribose + NADP+ + H2O <=> D-Ribonate + NADPH + H+ (R01079)
* D-Galactose + Oxygen + H2O <=> D-Galactonate + Hydrogen peroxide (R01098)
* N-Acetyl-alpha-D-glucosamine + NAD+ + H2O <=> N-Acetyl-D-glucosaminate + NADH + H+ (R01202)
* N-Acetyl-D-glucosamine + Oxygen + H2O <=> N-Acetyl-D-glucosaminate + Hydrogen peroxide (R01203)
* D-Glucosamine + Oxygen + H2O <=> 2-Amino-2-deoxy-D-gluconate + Hydrogen peroxide (R01962)
* D-Galacturonate + NAD+ + H2O <=> D-Galactarate + NADH + H+ (R01981)
* D-Glucuronate + NAD+ + H2O <=> D-Glucarate + NADH + H+ (R09447)
* N-Acetyl-D-galactosamine + Oxygen + H2O <=> N-acetyl-D-galactosaminate + Hydrogen peroxide (R12975)

Pathways:
* Galactose metabolism (rn00052)
* Metabolic pathways (rn01100)

Orthologs:
* galactose oxidase [EC:1.1.3.9] (K04618)
